Organism: Sus scrofa
Source: Phospho.ELM

Substrates and sites (1):
- ANXA4 (annexin A4): T7 MAAKGGTVKAASGFNAA; PMID 2956093

Kinase or kinase group: PKC group
